Arrb2: innate immunity interactions
Curated in InnateDB. Organism: Mus musculus.

- Arrb2 physically interacts with Traf6 (physical interaction). coimmunoprecipitation, macrophage, ascites, PMID 16378096; fluorescent resonance energy transfer, PMID 16378096
- ENG interacts with Arrb2 (physical association). coimmunoprecipitation, endothelial cell, embryonic cell line, PMID 17540773; coimmunoprecipitation, endothelial cell, embryonic cell line, PMID 18775991
- Mapk10 interacts with Arrb2 (physical association). anti tag coimmunoprecipitation, kidney cell line, PMID 19783052